vernodalin
Homo sapiens, Comparative Toxicogenomics Database, MeSH C465365

Vernodalin results in increased expression of protein:
- BAX, CASP3 (PMID 32726518)

Vernodalin results in decreased phosphorylation of protein:
- MAPK1, MAPK3 (PMID 32726518)

Vernodalin results in decreased expression of protein:
- BCL2 (PMID 32726518)

Vernodalin results in increased phosphorylation of protein:
- JUN (PMID 32726518)

Interactions in context:
- MAPK8 protein affects the reaction [vernodalin results in increased phosphorylation of JUN protein] (PMID 32726518)

Effects on cell and tissue processes:
- vernodalin results in increased apoptotic process, in HT29 Cells (PMID 32726518)
- vernodalin results in increased apoptotic process, in HCT116 Cells (PMID 32726518)
- pyrazolanthrone inhibits the reaction [vernodalin results in decreased cellular metabolic process], in HT29 Cells (PMID 32726518)
- pyrazolanthrone inhibits the reaction [vernodalin results in decreased cellular metabolic process], in HCT116 Cells (PMID 32726518)
- SB 203580 inhibits the reaction [vernodalin results in decreased cellular metabolic process], in HT29 Cells (PMID 32726518)
- SB 203580 inhibits the reaction [vernodalin results in decreased cellular metabolic process], in HCT116 Cells (PMID 32726518)
- vernodalin results in decreased cellular metabolic process, in HT29 Cells (PMID 32726518)
- vernodalin results in decreased cellular metabolic process, in HCT116 Cells (PMID 32726518)
- vernodalin affects reactive oxygen species metabolic process, in HT29 Cells (PMID 32726518)
- vernodalin affects reactive oxygen species metabolic process, in HCT116 Cells (PMID 32726518)
- [vernodalin affects reactive oxygen species metabolic process] which results in increased abundance of Reactive Oxygen Species, in HT29 Cells (PMID 32726518)
- [vernodalin affects reactive oxygen species metabolic process] which results in increased abundance of Reactive Oxygen Species, in HCT116 Cells (PMID 32726518)
